C8x-C8y:*-C6a:C8x+C8x-C8x+C8x
KEGG reaction class RC00391 (atom-type changes at the reaction centre, the different atoms and the matched atoms)

Substrate-product pairs:
  Catechol / 3,4-Dihydroxybenzoate
  Phenol / 4-Hydroxybenzoate
  Benzoate / Terephthalate
  Aniline / 4-Aminobenzoate
  1,2,3-Trihydroxybenzene / Gallate
  3,5-Dibromo-4-hydroxybenzoate / 2,6-Dibromophenol
  3-Hexaprenyl-4-hydroxy-5-methoxybenzoate / 2-Hexaprenyl-6-methoxyphenol
  2-Polyprenylphenol / 4-Hydroxy-3-polyprenylbenzoate
  3-Octaprenyl-4-hydroxybenzoate / 2-Octaprenylphenol
  5,6,7,8-Tetrahydro-2-naphthoic acid / Tetralin
  2-Polyprenyl-6-methoxyphenol / 3-Methoxy-4-hydroxy-5-polyprenylbenzoate

Reactions:
  3,4-Dihydroxybenzoate <=> Catechol + CO2 (R00822)
  4-Hydroxybenzoate <=> Phenol + CO2 (R01238)
  4-Aminobenzoate <=> Aniline + CO2 (R01860)
  Gallate <=> 1,2,3-Trihydroxybenzene + CO2 (R03247)
  2-Polyprenylphenol + CO2 <=> 4-Hydroxy-3-polyprenylbenzoate (R04985)
  3-Octaprenyl-4-hydroxybenzoate <=> 2-Octaprenylphenol + CO2 (R04986)
  3-Hexaprenyl-4-hydroxy-5-methoxybenzoate <=> 2-Hexaprenyl-6-methoxyphenol + CO2 (R06866)
  Tetralin <=> 5,6,7,8-Tetrahydro-2-naphthoic acid (R06901)
  3,5-Dibromo-4-hydroxybenzoate <=> 2,6-Dibromophenol (R07783)
  Terephthalate + H2O <=> Benzoate + Carbonic acid (R07835)
  3-Methoxy-4-hydroxy-5-polyprenylbenzoate <=> 2-Polyprenyl-6-methoxyphenol + CO2 (R08772)

Pathways:
  Ubiquinone and other terpenoid-quinone biosynthesis (rn00130)
  Benzoate degradation (rn00362)
  Fluorobenzoate degradation (rn00364)
  Naphthalene degradation (rn00626)
  Aminobenzoate degradation (rn00627)
  Metabolic pathways (rn01100)
  Biosynthesis of secondary metabolites (rn01110)
  Microbial metabolism in diverse environments (rn01120)
  Degradation of aromatic compounds (rn01220)
  Biosynthesis of cofactors (rn01240)

Orthologs:
  vanillate/4-hydroxybenzoate decarboxylase subunit C [EC:4.1.1.- 4.1.1.61] (K01612)
  4-hydroxy-3-polyprenylbenzoate decarboxylase [EC:4.1.1.98] (K03182)
  flavin prenyltransferase [EC:2.5.1.129] (K03186)
  4-hydroxybenzoate decarboxylase subunit C [EC:4.1.1.61] (K16239)
  4-hydroxy-3-methoxy-5-polyprenylbenzoate decarboxylase [EC:4.1.1.130] (K18586)
  vanillate/4-hydroxybenzoate decarboxylase subunit D [EC:4.1.1.- 4.1.1.61] (K21759)
  gallate decarboxylase subunit C [EC:4.1.1.59] (K22958)
  gallate decarboxylase subunit B (K22959)
  gallate decarboxylase subunit D (K22960)
